Pathway figure: An integrated research framework combining genomics, systems biology, physiology, modelling and breeding for legume improvement in response to elevated CO2 under climate change scenario
Paper: An integrated research framework combining genomics, systems biology, physiology, modelling and breeding for legume improvement in response to elevated CO2 under climate change scenario. Paramita Palit, et al. Curr Plant Biol. 2020 Jun;22:100149. PMC7233140, F2

Caption: Cumulative effect of elevated CO2 and drought on stomatal behavior.Increased CO2 modulates OPEN STOMATA1 through ABA-dependent and ABA-independent mechanisms via increased NOX, ROS production and modulation of ion channel activities which in turn changes osmotic regulation, pH, protein phosphorylation and turgor pressure of guard cells. Additionally, increased rate of photosynthesis and ATP production show an additive effect on leaf enlargement and canopy temperature.The molecular mechanisms underlying elevated CO2-induced closure and reduction in stomatal density involve generation of reactive oxygen species. The pathway essentially has a bifurcation involving ABA and PYR/RCAR family of ABA receptors through guard cell ABA signaling pathway, acting through a loop-mediated mechanism where CO2 induced an increase in ABA, which in turn increases the sensitivity of the system to elevated CO2. CO2 signal transduction pathway via ABA-OST1/SnRK2.6 shows that basal ABA signaling and OST1/SnRK2.6 are required to facilitate stomatal response to elevated CO2. Although ABA and increased CO2 induce PYR/PYL/RCAR family of ABA receptors in a stimulus specific manner, in the responses to CO2, PYL4 and PYL5 are crucial.
